MNXR114133: D-tagatose 3-epimerase

Reaction: D-tagatopyranose = D-sorbopyranose
Mass and charge balanced.
Compounds:
- D-tagatopyranose (MNXM1364099; chebi:4249), C6H12O6, charge 0, SMILES OCC1(O)OC[C@@H](O)[C@H](O)[C@@H]1O
- D-sorbopyranose (MNXM90966; chebi:48674), C6H12O6, charge 0, SMILES OCC1(O)OC[C@@H](O)[C@H](O)[C@H]1O
EC numbers: 5.1.3.31 (D-tagatose 3-epimerase)

The same reaction in each source database:
- KEGG R10818 (D-tagatose 3-epimerase): D-Tagatose <=> D-Sorbose
